Possible Homo sapiens genes, matched automatically to the figure's text: GLS, GLA, NSF

Caption: GABAergic synapse pathway modified from the KEGG database [29]. The protein marked in green indicated the significant DEGs in the current study
Paper: Unveiling mitochondria as central components driving cognitive decline in alzheimer's disease through cross-transcriptomic analysis of hippocampus and entorhinal cortex microarray datasets. Pajaree Sonsungsan, et al. Heliyon. 2024 Oct 30;10(20). PMC11534180, F6
Pathway figure: GABAergic synapse pathway modified from the KEGG database [29]
